4-(5-benzo(1,3)dioxol-5-yl-4-pyridin-2-yl-1H-imidazol-2-yl)benzamide (part 109 of 119)
Homo sapiens, Comparative Toxicogenomics Database, MeSH C459179

- [NOG protein co-treated with Valproic Acid co-treated with dorsomorphin co-treated with 4-(5-benzo(1,3)dioxol-5-yl-4-pyridin-2-yl-1H-imidazol-2-yl)benzamide] results in decreased expression of WDFY3 mRNA (PMID 27188386)
- [NOG protein co-treated with Valproic Acid co-treated with dorsomorphin co-treated with 4-(5-benzo(1,3)dioxol-5-yl-4-pyridin-2-yl-1H-imidazol-2-yl)benzamide] results in decreased expression of WDR27 mRNA (PMID 27188386)
- [NOG protein co-treated with Valproic Acid co-treated with dorsomorphin co-treated with 4-(5-benzo(1,3)dioxol-5-yl-4-pyridin-2-yl-1H-imidazol-2-yl)benzamide] results in decreased expression of WDR59 mRNA (PMID 27188386)
- [NOG protein co-treated with Valproic Acid co-treated with dorsomorphin co-treated with 4-(5-benzo(1,3)dioxol-5-yl-4-pyridin-2-yl-1H-imidazol-2-yl)benzamide] results in decreased expression of WDR86 mRNA (PMID 27188386)
- [NOG protein co-treated with Valproic Acid co-treated with dorsomorphin co-treated with 4-(5-benzo(1,3)dioxol-5-yl-4-pyridin-2-yl-1H-imidazol-2-yl)benzamide] results in decreased expression of WEE2-AS1 mRNA (PMID 27188386)
- [NOG protein co-treated with Valproic Acid co-treated with dorsomorphin co-treated with 4-(5-benzo(1,3)dioxol-5-yl-4-pyridin-2-yl-1H-imidazol-2-yl)benzamide] results in decreased expression of WFIKKN1 mRNA (PMID 27188386)
- [NOG protein co-treated with Valproic Acid co-treated with dorsomorphin co-treated with 4-(5-benzo(1,3)dioxol-5-yl-4-pyridin-2-yl-1H-imidazol-2-yl)benzamide] results in decreased expression of WIPF2 mRNA (PMID 27188386)
- [NOG protein co-treated with Valproic Acid co-treated with dorsomorphin co-treated with 4-(5-benzo(1,3)dioxol-5-yl-4-pyridin-2-yl-1H-imidazol-2-yl)benzamide] results in decreased expression of WNK3 mRNA (PMID 27188386)
- [NOG protein co-treated with Valproic Acid co-treated with dorsomorphin co-treated with 4-(5-benzo(1,3)dioxol-5-yl-4-pyridin-2-yl-1H-imidazol-2-yl)benzamide] results in decreased expression of WNT5B mRNA (PMID 27188386)
- [NOG protein co-treated with Valproic Acid co-treated with dorsomorphin co-treated with 4-(5-benzo(1,3)dioxol-5-yl-4-pyridin-2-yl-1H-imidazol-2-yl)benzamide] results in decreased expression of WSB1 mRNA (PMID 27188386)
- [NOG protein co-treated with Valproic Acid co-treated with dorsomorphin co-treated with 4-(5-benzo(1,3)dioxol-5-yl-4-pyridin-2-yl-1H-imidazol-2-yl)benzamide] results in decreased expression of WSCD1 mRNA (PMID 27188386)
- [NOG protein co-treated with Valproic Acid co-treated with dorsomorphin co-treated with 4-(5-benzo(1,3)dioxol-5-yl-4-pyridin-2-yl-1H-imidazol-2-yl)benzamide] results in decreased expression of XIAP mRNA (PMID 27188386)
- [NOG protein co-treated with Valproic Acid co-treated with dorsomorphin co-treated with 4-(5-benzo(1,3)dioxol-5-yl-4-pyridin-2-yl-1H-imidazol-2-yl)benzamide] results in decreased expression of XYLT1 mRNA (PMID 27188386)
- [NOG protein co-treated with Valproic Acid co-treated with dorsomorphin co-treated with 4-(5-benzo(1,3)dioxol-5-yl-4-pyridin-2-yl-1H-imidazol-2-yl)benzamide] results in decreased expression of YBEY mRNA (PMID 27188386)
- [NOG protein co-treated with Valproic Acid co-treated with dorsomorphin co-treated with 4-(5-benzo(1,3)dioxol-5-yl-4-pyridin-2-yl-1H-imidazol-2-yl)benzamide] results in decreased expression of YIPF6 mRNA (PMID 27188386)
- [NOG protein co-treated with Valproic Acid co-treated with dorsomorphin co-treated with 4-(5-benzo(1,3)dioxol-5-yl-4-pyridin-2-yl-1H-imidazol-2-yl)benzamide] results in decreased expression of YPEL1 mRNA (PMID 27188386)
- [NOG protein co-treated with Valproic Acid co-treated with dorsomorphin co-treated with 4-(5-benzo(1,3)dioxol-5-yl-4-pyridin-2-yl-1H-imidazol-2-yl)benzamide] results in decreased expression of YPEL2 mRNA (PMID 27188386)
- [NOG protein co-treated with Valproic Acid co-treated with dorsomorphin co-treated with 4-(5-benzo(1,3)dioxol-5-yl-4-pyridin-2-yl-1H-imidazol-2-yl)benzamide] results in decreased expression of ZBBX mRNA (PMID 27188386)
- [NOG protein co-treated with Valproic Acid co-treated with dorsomorphin co-treated with 4-(5-benzo(1,3)dioxol-5-yl-4-pyridin-2-yl-1H-imidazol-2-yl)benzamide] results in decreased expression of ZBED3 mRNA (PMID 27188386)
- [NOG protein co-treated with Valproic Acid co-treated with dorsomorphin co-treated with 4-(5-benzo(1,3)dioxol-5-yl-4-pyridin-2-yl-1H-imidazol-2-yl)benzamide] results in decreased expression of ZBTB10 mRNA (PMID 27188386)
- [NOG protein co-treated with Valproic Acid co-treated with dorsomorphin co-treated with 4-(5-benzo(1,3)dioxol-5-yl-4-pyridin-2-yl-1H-imidazol-2-yl)benzamide] results in decreased expression of ZBTB16 mRNA (PMID 27188386)
- [NOG protein co-treated with Valproic Acid co-treated with dorsomorphin co-treated with 4-(5-benzo(1,3)dioxol-5-yl-4-pyridin-2-yl-1H-imidazol-2-yl)benzamide] results in decreased expression of ZBTB20 mRNA (PMID 27188386)
- [NOG protein co-treated with Valproic Acid co-treated with dorsomorphin co-treated with 4-(5-benzo(1,3)dioxol-5-yl-4-pyridin-2-yl-1H-imidazol-2-yl)benzamide] results in decreased expression of ZBTB21 mRNA (PMID 27188386)
- [NOG protein co-treated with Valproic Acid co-treated with dorsomorphin co-treated with 4-(5-benzo(1,3)dioxol-5-yl-4-pyridin-2-yl-1H-imidazol-2-yl)benzamide] results in decreased expression of ZBTB22 mRNA (PMID 27188386)
- [NOG protein co-treated with Valproic Acid co-treated with dorsomorphin co-treated with 4-(5-benzo(1,3)dioxol-5-yl-4-pyridin-2-yl-1H-imidazol-2-yl)benzamide] results in decreased expression of ZBTB26 mRNA (PMID 27188386)
- [NOG protein co-treated with Valproic Acid co-treated with dorsomorphin co-treated with 4-(5-benzo(1,3)dioxol-5-yl-4-pyridin-2-yl-1H-imidazol-2-yl)benzamide] results in decreased expression of ZBTB39 mRNA (PMID 27188386)
- [NOG protein co-treated with Valproic Acid co-treated with dorsomorphin co-treated with 4-(5-benzo(1,3)dioxol-5-yl-4-pyridin-2-yl-1H-imidazol-2-yl)benzamide] results in decreased expression of ZBTB3 mRNA (PMID 27188386)
- [NOG protein co-treated with Valproic Acid co-treated with dorsomorphin co-treated with 4-(5-benzo(1,3)dioxol-5-yl-4-pyridin-2-yl-1H-imidazol-2-yl)benzamide] results in decreased expression of ZBTB44 mRNA (PMID 27188386)
- [NOG protein co-treated with Valproic Acid co-treated with dorsomorphin co-treated with 4-(5-benzo(1,3)dioxol-5-yl-4-pyridin-2-yl-1H-imidazol-2-yl)benzamide] results in decreased expression of ZBTB4 mRNA (PMID 27188386)
- [NOG protein co-treated with Valproic Acid co-treated with dorsomorphin co-treated with 4-(5-benzo(1,3)dioxol-5-yl-4-pyridin-2-yl-1H-imidazol-2-yl)benzamide] results in decreased expression of ZC3H12C mRNA (PMID 27188386)
- [NOG protein co-treated with Valproic Acid co-treated with dorsomorphin co-treated with 4-(5-benzo(1,3)dioxol-5-yl-4-pyridin-2-yl-1H-imidazol-2-yl)benzamide] results in decreased expression of ZC3H6 mRNA (PMID 27188386)
- [NOG protein co-treated with Valproic Acid co-treated with dorsomorphin co-treated with 4-(5-benzo(1,3)dioxol-5-yl-4-pyridin-2-yl-1H-imidazol-2-yl)benzamide] results in decreased expression of ZDHHC9 mRNA (PMID 27188386)
- [NOG protein co-treated with Valproic Acid co-treated with dorsomorphin co-treated with 4-(5-benzo(1,3)dioxol-5-yl-4-pyridin-2-yl-1H-imidazol-2-yl)benzamide] results in decreased expression of ZEB1-AS1 mRNA (PMID 27188386)
- [NOG protein co-treated with Valproic Acid co-treated with dorsomorphin co-treated with 4-(5-benzo(1,3)dioxol-5-yl-4-pyridin-2-yl-1H-imidazol-2-yl)benzamide] results in decreased expression of ZEB1 mRNA (PMID 27188386)
- [NOG protein co-treated with Valproic Acid co-treated with dorsomorphin co-treated with 4-(5-benzo(1,3)dioxol-5-yl-4-pyridin-2-yl-1H-imidazol-2-yl)benzamide] results in decreased expression of ZFHX4-AS1 mRNA (PMID 27188386)
- [NOG protein co-treated with Valproic Acid co-treated with dorsomorphin co-treated with 4-(5-benzo(1,3)dioxol-5-yl-4-pyridin-2-yl-1H-imidazol-2-yl)benzamide] results in decreased expression of ZFHX4 mRNA (PMID 27188386)
- [NOG protein co-treated with Valproic Acid co-treated with dorsomorphin co-treated with 4-(5-benzo(1,3)dioxol-5-yl-4-pyridin-2-yl-1H-imidazol-2-yl)benzamide] results in decreased expression of ZFP14 mRNA (PMID 27188386)
- [NOG protein co-treated with Valproic Acid co-treated with dorsomorphin co-treated with 4-(5-benzo(1,3)dioxol-5-yl-4-pyridin-2-yl-1H-imidazol-2-yl)benzamide] results in decreased expression of ZFP2 mRNA (PMID 27188386)
- [NOG protein co-treated with Valproic Acid co-treated with dorsomorphin co-treated with 4-(5-benzo(1,3)dioxol-5-yl-4-pyridin-2-yl-1H-imidazol-2-yl)benzamide] results in decreased expression of ZFP41 mRNA (PMID 27188386)
- [NOG protein co-treated with Valproic Acid co-treated with dorsomorphin co-treated with 4-(5-benzo(1,3)dioxol-5-yl-4-pyridin-2-yl-1H-imidazol-2-yl)benzamide] results in decreased expression of ZFP69B mRNA (PMID 27188386)
- [NOG protein co-treated with Valproic Acid co-treated with dorsomorphin co-treated with 4-(5-benzo(1,3)dioxol-5-yl-4-pyridin-2-yl-1H-imidazol-2-yl)benzamide] results in decreased expression of ZFYVE16 mRNA (PMID 27188386)
- [NOG protein co-treated with Valproic Acid co-treated with dorsomorphin co-treated with 4-(5-benzo(1,3)dioxol-5-yl-4-pyridin-2-yl-1H-imidazol-2-yl)benzamide] results in decreased expression of ZIC2 mRNA (PMID 27188386)
- [NOG protein co-treated with Valproic Acid co-treated with dorsomorphin co-treated with 4-(5-benzo(1,3)dioxol-5-yl-4-pyridin-2-yl-1H-imidazol-2-yl)benzamide] results in decreased expression of ZIC5 mRNA (PMID 27188386)
- [NOG protein co-treated with Valproic Acid co-treated with dorsomorphin co-treated with 4-(5-benzo(1,3)dioxol-5-yl-4-pyridin-2-yl-1H-imidazol-2-yl)benzamide] results in decreased expression of ZIK1 mRNA (PMID 27188386)
- [NOG protein co-treated with Valproic Acid co-treated with dorsomorphin co-treated with 4-(5-benzo(1,3)dioxol-5-yl-4-pyridin-2-yl-1H-imidazol-2-yl)benzamide] results in decreased expression of ZKSCAN1 mRNA (PMID 27188386)
- [NOG protein co-treated with Valproic Acid co-treated with dorsomorphin co-treated with 4-(5-benzo(1,3)dioxol-5-yl-4-pyridin-2-yl-1H-imidazol-2-yl)benzamide] results in decreased expression of ZKSCAN3 mRNA (PMID 27188386)
- [NOG protein co-treated with Valproic Acid co-treated with dorsomorphin co-treated with 4-(5-benzo(1,3)dioxol-5-yl-4-pyridin-2-yl-1H-imidazol-2-yl)benzamide] results in decreased expression of ZMAT1 mRNA (PMID 27188386)
- [NOG protein co-treated with Valproic Acid co-treated with dorsomorphin co-treated with 4-(5-benzo(1,3)dioxol-5-yl-4-pyridin-2-yl-1H-imidazol-2-yl)benzamide] results in decreased expression of ZMYM2 mRNA (PMID 27188386)
- [NOG protein co-treated with Valproic Acid co-treated with dorsomorphin co-treated with 4-(5-benzo(1,3)dioxol-5-yl-4-pyridin-2-yl-1H-imidazol-2-yl)benzamide] results in decreased expression of ZMYM3 mRNA (PMID 27188386)
- [NOG protein co-treated with Valproic Acid co-treated with dorsomorphin co-treated with 4-(5-benzo(1,3)dioxol-5-yl-4-pyridin-2-yl-1H-imidazol-2-yl)benzamide] results in decreased expression of ZMYND11 mRNA (PMID 27188386)
- [NOG protein co-treated with Valproic Acid co-treated with dorsomorphin co-treated with 4-(5-benzo(1,3)dioxol-5-yl-4-pyridin-2-yl-1H-imidazol-2-yl)benzamide] results in decreased expression of ZNF101 mRNA (PMID 27188386)
- [NOG protein co-treated with Valproic Acid co-treated with dorsomorphin co-treated with 4-(5-benzo(1,3)dioxol-5-yl-4-pyridin-2-yl-1H-imidazol-2-yl)benzamide] results in decreased expression of ZNF148 mRNA (PMID 27188386)
- [NOG protein co-treated with Valproic Acid co-treated with dorsomorphin co-treated with 4-(5-benzo(1,3)dioxol-5-yl-4-pyridin-2-yl-1H-imidazol-2-yl)benzamide] results in decreased expression of ZNF177 mRNA (PMID 27188386)
- [NOG protein co-treated with Valproic Acid co-treated with dorsomorphin co-treated with 4-(5-benzo(1,3)dioxol-5-yl-4-pyridin-2-yl-1H-imidazol-2-yl)benzamide] results in decreased expression of ZNF207 mRNA (PMID 27188386)
- [NOG protein co-treated with Valproic Acid co-treated with dorsomorphin co-treated with 4-(5-benzo(1,3)dioxol-5-yl-4-pyridin-2-yl-1H-imidazol-2-yl)benzamide] results in decreased expression of ZNF214 mRNA (PMID 27188386)
- [NOG protein co-treated with Valproic Acid co-treated with dorsomorphin co-treated with 4-(5-benzo(1,3)dioxol-5-yl-4-pyridin-2-yl-1H-imidazol-2-yl)benzamide] results in decreased expression of ZNF219 mRNA (PMID 27188386)
- [NOG protein co-treated with Valproic Acid co-treated with dorsomorphin co-treated with 4-(5-benzo(1,3)dioxol-5-yl-4-pyridin-2-yl-1H-imidazol-2-yl)benzamide] results in decreased expression of ZNF226 mRNA (PMID 27188386)
- [NOG protein co-treated with Valproic Acid co-treated with dorsomorphin co-treated with 4-(5-benzo(1,3)dioxol-5-yl-4-pyridin-2-yl-1H-imidazol-2-yl)benzamide] results in decreased expression of ZNF253 mRNA (PMID 27188386)
- [NOG protein co-treated with Valproic Acid co-treated with dorsomorphin co-treated with 4-(5-benzo(1,3)dioxol-5-yl-4-pyridin-2-yl-1H-imidazol-2-yl)benzamide] results in decreased expression of ZNF254 mRNA (PMID 27188386)
- [NOG protein co-treated with Valproic Acid co-treated with dorsomorphin co-treated with 4-(5-benzo(1,3)dioxol-5-yl-4-pyridin-2-yl-1H-imidazol-2-yl)benzamide] results in decreased expression of ZNF260 mRNA (PMID 27188386)
- [NOG protein co-treated with Valproic Acid co-treated with dorsomorphin co-treated with 4-(5-benzo(1,3)dioxol-5-yl-4-pyridin-2-yl-1H-imidazol-2-yl)benzamide] results in decreased expression of ZNF271P mRNA (PMID 27188386)
- [NOG protein co-treated with Valproic Acid co-treated with dorsomorphin co-treated with 4-(5-benzo(1,3)dioxol-5-yl-4-pyridin-2-yl-1H-imidazol-2-yl)benzamide] results in decreased expression of ZNF280A mRNA (PMID 27188386)
- [NOG protein co-treated with Valproic Acid co-treated with dorsomorphin co-treated with 4-(5-benzo(1,3)dioxol-5-yl-4-pyridin-2-yl-1H-imidazol-2-yl)benzamide] results in decreased expression of ZNF280B mRNA (PMID 27188386)
- [NOG protein co-treated with Valproic Acid co-treated with dorsomorphin co-treated with 4-(5-benzo(1,3)dioxol-5-yl-4-pyridin-2-yl-1H-imidazol-2-yl)benzamide] results in decreased expression of ZNF280C mRNA (PMID 27188386)
- [NOG protein co-treated with Valproic Acid co-treated with dorsomorphin co-treated with 4-(5-benzo(1,3)dioxol-5-yl-4-pyridin-2-yl-1H-imidazol-2-yl)benzamide] results in decreased expression of ZNF287 mRNA (PMID 27188386)
- [NOG protein co-treated with Valproic Acid co-treated with dorsomorphin co-treated with 4-(5-benzo(1,3)dioxol-5-yl-4-pyridin-2-yl-1H-imidazol-2-yl)benzamide] results in decreased expression of ZNF321P mRNA (PMID 27188386)
- [NOG protein co-treated with Valproic Acid co-treated with dorsomorphin co-treated with 4-(5-benzo(1,3)dioxol-5-yl-4-pyridin-2-yl-1H-imidazol-2-yl)benzamide] results in decreased expression of ZNF33A mRNA (PMID 27188386)
- [NOG protein co-treated with Valproic Acid co-treated with dorsomorphin co-treated with 4-(5-benzo(1,3)dioxol-5-yl-4-pyridin-2-yl-1H-imidazol-2-yl)benzamide] results in decreased expression of ZNF341 mRNA (PMID 27188386)
- [NOG protein co-treated with Valproic Acid co-treated with dorsomorphin co-treated with 4-(5-benzo(1,3)dioxol-5-yl-4-pyridin-2-yl-1H-imidazol-2-yl)benzamide] results in decreased expression of ZNF346 mRNA (PMID 27188386)
- [NOG protein co-treated with Valproic Acid co-treated with dorsomorphin co-treated with 4-(5-benzo(1,3)dioxol-5-yl-4-pyridin-2-yl-1H-imidazol-2-yl)benzamide] results in decreased expression of ZNF362 mRNA (PMID 27188386)
- [NOG protein co-treated with Valproic Acid co-treated with dorsomorphin co-treated with 4-(5-benzo(1,3)dioxol-5-yl-4-pyridin-2-yl-1H-imidazol-2-yl)benzamide] results in decreased expression of ZNF382 mRNA (PMID 27188386)
- [NOG protein co-treated with Valproic Acid co-treated with dorsomorphin co-treated with 4-(5-benzo(1,3)dioxol-5-yl-4-pyridin-2-yl-1H-imidazol-2-yl)benzamide] results in decreased expression of ZNF385B mRNA (PMID 27188386)
- [NOG protein co-treated with Valproic Acid co-treated with dorsomorphin co-treated with 4-(5-benzo(1,3)dioxol-5-yl-4-pyridin-2-yl-1H-imidazol-2-yl)benzamide] results in decreased expression of ZNF385D mRNA (PMID 27188386)
- [NOG protein co-treated with Valproic Acid co-treated with dorsomorphin co-treated with 4-(5-benzo(1,3)dioxol-5-yl-4-pyridin-2-yl-1H-imidazol-2-yl)benzamide] results in decreased expression of ZNF397 mRNA (PMID 27188386)
- [NOG protein co-treated with Valproic Acid co-treated with dorsomorphin co-treated with 4-(5-benzo(1,3)dioxol-5-yl-4-pyridin-2-yl-1H-imidazol-2-yl)benzamide] results in decreased expression of ZNF416 mRNA (PMID 27188386)
- [NOG protein co-treated with Valproic Acid co-treated with dorsomorphin co-treated with 4-(5-benzo(1,3)dioxol-5-yl-4-pyridin-2-yl-1H-imidazol-2-yl)benzamide] results in decreased expression of ZNF418 mRNA (PMID 27188386)
- [NOG protein co-treated with Valproic Acid co-treated with dorsomorphin co-treated with 4-(5-benzo(1,3)dioxol-5-yl-4-pyridin-2-yl-1H-imidazol-2-yl)benzamide] results in decreased expression of ZNF428 mRNA (PMID 27188386)
- [NOG protein co-treated with Valproic Acid co-treated with dorsomorphin co-treated with 4-(5-benzo(1,3)dioxol-5-yl-4-pyridin-2-yl-1H-imidazol-2-yl)benzamide] results in decreased expression of ZNF436-AS1 mRNA (PMID 27188386)
- [NOG protein co-treated with Valproic Acid co-treated with dorsomorphin co-treated with 4-(5-benzo(1,3)dioxol-5-yl-4-pyridin-2-yl-1H-imidazol-2-yl)benzamide] results in decreased expression of ZNF436 mRNA (PMID 27188386)
- [NOG protein co-treated with Valproic Acid co-treated with dorsomorphin co-treated with 4-(5-benzo(1,3)dioxol-5-yl-4-pyridin-2-yl-1H-imidazol-2-yl)benzamide] results in decreased expression of ZNF441 mRNA (PMID 27188386)
- [NOG protein co-treated with Valproic Acid co-treated with dorsomorphin co-treated with 4-(5-benzo(1,3)dioxol-5-yl-4-pyridin-2-yl-1H-imidazol-2-yl)benzamide] results in decreased expression of ZNF462 mRNA (PMID 27188386)
- [NOG protein co-treated with Valproic Acid co-treated with dorsomorphin co-treated with 4-(5-benzo(1,3)dioxol-5-yl-4-pyridin-2-yl-1H-imidazol-2-yl)benzamide] results in decreased expression of ZNF467 mRNA (PMID 27188386)
- [NOG protein co-treated with Valproic Acid co-treated with dorsomorphin co-treated with 4-(5-benzo(1,3)dioxol-5-yl-4-pyridin-2-yl-1H-imidazol-2-yl)benzamide] results in decreased expression of ZNF470 mRNA (PMID 27188386)
- [NOG protein co-treated with Valproic Acid co-treated with dorsomorphin co-treated with 4-(5-benzo(1,3)dioxol-5-yl-4-pyridin-2-yl-1H-imidazol-2-yl)benzamide] results in decreased expression of ZNF483 mRNA (PMID 27188386)
- [NOG protein co-treated with Valproic Acid co-treated with dorsomorphin co-treated with 4-(5-benzo(1,3)dioxol-5-yl-4-pyridin-2-yl-1H-imidazol-2-yl)benzamide] results in decreased expression of ZNF500 mRNA (PMID 27188386)
- [NOG protein co-treated with Valproic Acid co-treated with dorsomorphin co-treated with 4-(5-benzo(1,3)dioxol-5-yl-4-pyridin-2-yl-1H-imidazol-2-yl)benzamide] results in decreased expression of ZNF501 mRNA (PMID 27188386)
- [NOG protein co-treated with Valproic Acid co-treated with dorsomorphin co-treated with 4-(5-benzo(1,3)dioxol-5-yl-4-pyridin-2-yl-1H-imidazol-2-yl)benzamide] results in decreased expression of ZNF503-AS2 mRNA (PMID 27188386)
- [NOG protein co-treated with Valproic Acid co-treated with dorsomorphin co-treated with 4-(5-benzo(1,3)dioxol-5-yl-4-pyridin-2-yl-1H-imidazol-2-yl)benzamide] results in decreased expression of ZNF503 mRNA (PMID 27188386)
- [NOG protein co-treated with Valproic Acid co-treated with dorsomorphin co-treated with 4-(5-benzo(1,3)dioxol-5-yl-4-pyridin-2-yl-1H-imidazol-2-yl)benzamide] results in decreased expression of ZNF510 mRNA (PMID 27188386)
- [NOG protein co-treated with Valproic Acid co-treated with dorsomorphin co-treated with 4-(5-benzo(1,3)dioxol-5-yl-4-pyridin-2-yl-1H-imidazol-2-yl)benzamide] results in decreased expression of ZNF512 mRNA (PMID 27188386)
- [NOG protein co-treated with Valproic Acid co-treated with dorsomorphin co-treated with 4-(5-benzo(1,3)dioxol-5-yl-4-pyridin-2-yl-1H-imidazol-2-yl)benzamide] results in decreased expression of ZNF513 mRNA (PMID 27188386)
- [NOG protein co-treated with Valproic Acid co-treated with dorsomorphin co-treated with 4-(5-benzo(1,3)dioxol-5-yl-4-pyridin-2-yl-1H-imidazol-2-yl)benzamide] results in decreased expression of ZNF514 mRNA (PMID 27188386)
- [NOG protein co-treated with Valproic Acid co-treated with dorsomorphin co-treated with 4-(5-benzo(1,3)dioxol-5-yl-4-pyridin-2-yl-1H-imidazol-2-yl)benzamide] results in decreased expression of ZNF518B mRNA (PMID 27188386)
- [NOG protein co-treated with Valproic Acid co-treated with dorsomorphin co-treated with 4-(5-benzo(1,3)dioxol-5-yl-4-pyridin-2-yl-1H-imidazol-2-yl)benzamide] results in decreased expression of ZNF521 mRNA (PMID 27188386)
- [NOG protein co-treated with Valproic Acid co-treated with dorsomorphin co-treated with 4-(5-benzo(1,3)dioxol-5-yl-4-pyridin-2-yl-1H-imidazol-2-yl)benzamide] results in decreased expression of ZNF529 mRNA (PMID 27188386)
- [NOG protein co-treated with Valproic Acid co-treated with dorsomorphin co-treated with 4-(5-benzo(1,3)dioxol-5-yl-4-pyridin-2-yl-1H-imidazol-2-yl)benzamide] results in decreased expression of ZNF555 mRNA (PMID 27188386)
- [NOG protein co-treated with Valproic Acid co-treated with dorsomorphin co-treated with 4-(5-benzo(1,3)dioxol-5-yl-4-pyridin-2-yl-1H-imidazol-2-yl)benzamide] results in decreased expression of ZNF564 mRNA (PMID 27188386)
- [NOG protein co-treated with Valproic Acid co-treated with dorsomorphin co-treated with 4-(5-benzo(1,3)dioxol-5-yl-4-pyridin-2-yl-1H-imidazol-2-yl)benzamide] results in decreased expression of ZNF573 mRNA (PMID 27188386)
- [NOG protein co-treated with Valproic Acid co-treated with dorsomorphin co-treated with 4-(5-benzo(1,3)dioxol-5-yl-4-pyridin-2-yl-1H-imidazol-2-yl)benzamide] results in decreased expression of ZNF579 mRNA (PMID 27188386)
- [NOG protein co-treated with Valproic Acid co-treated with dorsomorphin co-treated with 4-(5-benzo(1,3)dioxol-5-yl-4-pyridin-2-yl-1H-imidazol-2-yl)benzamide] results in decreased expression of ZNF608 mRNA (PMID 27188386)
- [NOG protein co-treated with Valproic Acid co-treated with dorsomorphin co-treated with 4-(5-benzo(1,3)dioxol-5-yl-4-pyridin-2-yl-1H-imidazol-2-yl)benzamide] results in decreased expression of ZNF618 mRNA (PMID 27188386)
- [NOG protein co-treated with Valproic Acid co-treated with dorsomorphin co-treated with 4-(5-benzo(1,3)dioxol-5-yl-4-pyridin-2-yl-1H-imidazol-2-yl)benzamide] results in decreased expression of ZNF621 mRNA (PMID 27188386)
- [NOG protein co-treated with Valproic Acid co-treated with dorsomorphin co-treated with 4-(5-benzo(1,3)dioxol-5-yl-4-pyridin-2-yl-1H-imidazol-2-yl)benzamide] results in decreased expression of ZNF628 mRNA (PMID 27188386)
- [NOG protein co-treated with Valproic Acid co-treated with dorsomorphin co-treated with 4-(5-benzo(1,3)dioxol-5-yl-4-pyridin-2-yl-1H-imidazol-2-yl)benzamide] results in decreased expression of ZNF674-AS1 mRNA (PMID 27188386)
- [NOG protein co-treated with Valproic Acid co-treated with dorsomorphin co-treated with 4-(5-benzo(1,3)dioxol-5-yl-4-pyridin-2-yl-1H-imidazol-2-yl)benzamide] results in decreased expression of ZNF678 mRNA (PMID 27188386)
- [NOG protein co-treated with Valproic Acid co-treated with dorsomorphin co-treated with 4-(5-benzo(1,3)dioxol-5-yl-4-pyridin-2-yl-1H-imidazol-2-yl)benzamide] results in decreased expression of ZNF709 mRNA (PMID 27188386)
- [NOG protein co-treated with Valproic Acid co-treated with dorsomorphin co-treated with 4-(5-benzo(1,3)dioxol-5-yl-4-pyridin-2-yl-1H-imidazol-2-yl)benzamide] results in decreased expression of ZNF710 mRNA (PMID 27188386)
- [NOG protein co-treated with Valproic Acid co-treated with dorsomorphin co-treated with 4-(5-benzo(1,3)dioxol-5-yl-4-pyridin-2-yl-1H-imidazol-2-yl)benzamide] results in decreased expression of ZNF738 mRNA (PMID 27188386)
- [NOG protein co-treated with Valproic Acid co-treated with dorsomorphin co-treated with 4-(5-benzo(1,3)dioxol-5-yl-4-pyridin-2-yl-1H-imidazol-2-yl)benzamide] results in decreased expression of ZNF740 mRNA (PMID 27188386)
- [NOG protein co-treated with Valproic Acid co-treated with dorsomorphin co-treated with 4-(5-benzo(1,3)dioxol-5-yl-4-pyridin-2-yl-1H-imidazol-2-yl)benzamide] results in decreased expression of ZNF747 mRNA (PMID 27188386)
- [NOG protein co-treated with Valproic Acid co-treated with dorsomorphin co-treated with 4-(5-benzo(1,3)dioxol-5-yl-4-pyridin-2-yl-1H-imidazol-2-yl)benzamide] results in decreased expression of ZNF74 mRNA (PMID 27188386)
- [NOG protein co-treated with Valproic Acid co-treated with dorsomorphin co-treated with 4-(5-benzo(1,3)dioxol-5-yl-4-pyridin-2-yl-1H-imidazol-2-yl)benzamide] results in decreased expression of ZNF763 mRNA (PMID 27188386)
- [NOG protein co-treated with Valproic Acid co-treated with dorsomorphin co-treated with 4-(5-benzo(1,3)dioxol-5-yl-4-pyridin-2-yl-1H-imidazol-2-yl)benzamide] results in decreased expression of ZNF776 mRNA (PMID 27188386)
- [NOG protein co-treated with Valproic Acid co-treated with dorsomorphin co-treated with 4-(5-benzo(1,3)dioxol-5-yl-4-pyridin-2-yl-1H-imidazol-2-yl)benzamide] results in decreased expression of ZNF784 mRNA (PMID 27188386)
- [NOG protein co-treated with Valproic Acid co-treated with dorsomorphin co-treated with 4-(5-benzo(1,3)dioxol-5-yl-4-pyridin-2-yl-1H-imidazol-2-yl)benzamide] results in decreased expression of ZNF785 mRNA (PMID 27188386)
- [NOG protein co-treated with Valproic Acid co-treated with dorsomorphin co-treated with 4-(5-benzo(1,3)dioxol-5-yl-4-pyridin-2-yl-1H-imidazol-2-yl)benzamide] results in decreased expression of ZNF789 mRNA (PMID 27188386)
- [NOG protein co-treated with Valproic Acid co-treated with dorsomorphin co-treated with 4-(5-benzo(1,3)dioxol-5-yl-4-pyridin-2-yl-1H-imidazol-2-yl)benzamide] results in decreased expression of ZNF805 mRNA (PMID 27188386)
- [NOG protein co-treated with Valproic Acid co-treated with dorsomorphin co-treated with 4-(5-benzo(1,3)dioxol-5-yl-4-pyridin-2-yl-1H-imidazol-2-yl)benzamide] results in decreased expression of ZNF814 mRNA (PMID 27188386)
- [NOG protein co-treated with Valproic Acid co-treated with dorsomorphin co-treated with 4-(5-benzo(1,3)dioxol-5-yl-4-pyridin-2-yl-1H-imidazol-2-yl)benzamide] results in decreased expression of ZNF826P mRNA (PMID 27188386)
- [NOG protein co-treated with Valproic Acid co-treated with dorsomorphin co-treated with 4-(5-benzo(1,3)dioxol-5-yl-4-pyridin-2-yl-1H-imidazol-2-yl)benzamide] results in decreased expression of ZNF827 mRNA (PMID 27188386)
- [NOG protein co-treated with Valproic Acid co-treated with dorsomorphin co-treated with 4-(5-benzo(1,3)dioxol-5-yl-4-pyridin-2-yl-1H-imidazol-2-yl)benzamide] results in decreased expression of ZNF837 mRNA (PMID 27188386)
- [NOG protein co-treated with Valproic Acid co-treated with dorsomorphin co-treated with 4-(5-benzo(1,3)dioxol-5-yl-4-pyridin-2-yl-1H-imidazol-2-yl)benzamide] results in decreased expression of ZNF853 mRNA (PMID 27188386)
- [NOG protein co-treated with Valproic Acid co-treated with dorsomorphin co-treated with 4-(5-benzo(1,3)dioxol-5-yl-4-pyridin-2-yl-1H-imidazol-2-yl)benzamide] results in decreased expression of ZNF93 mRNA (PMID 27188386)
- [NOG protein co-treated with Valproic Acid co-treated with dorsomorphin co-treated with 4-(5-benzo(1,3)dioxol-5-yl-4-pyridin-2-yl-1H-imidazol-2-yl)benzamide] results in decreased expression of ZPLD1 mRNA (PMID 27188386)
- [NOG protein co-treated with Valproic Acid co-treated with dorsomorphin co-treated with 4-(5-benzo(1,3)dioxol-5-yl-4-pyridin-2-yl-1H-imidazol-2-yl)benzamide] results in decreased expression of ZRANB3 mRNA (PMID 27188386)
- [NOG protein co-treated with Valproic Acid co-treated with dorsomorphin co-treated with 4-(5-benzo(1,3)dioxol-5-yl-4-pyridin-2-yl-1H-imidazol-2-yl)benzamide] results in decreased expression of ZSCAN16-AS1 mRNA (PMID 27188386)
- [NOG protein co-treated with Valproic Acid co-treated with dorsomorphin co-treated with 4-(5-benzo(1,3)dioxol-5-yl-4-pyridin-2-yl-1H-imidazol-2-yl)benzamide] results in decreased expression of ZSCAN18 mRNA (PMID 27188386)
- [NOG protein co-treated with Valproic Acid co-treated with dorsomorphin co-treated with 4-(5-benzo(1,3)dioxol-5-yl-4-pyridin-2-yl-1H-imidazol-2-yl)benzamide] results in decreased expression of ZSCAN20 mRNA (PMID 27188386)
- [NOG protein co-treated with Valproic Acid co-treated with dorsomorphin co-treated with 4-(5-benzo(1,3)dioxol-5-yl-4-pyridin-2-yl-1H-imidazol-2-yl)benzamide] results in decreased expression of ZSCAN26 mRNA (PMID 27188386)
- [NOG protein co-treated with Valproic Acid co-treated with dorsomorphin co-treated with 4-(5-benzo(1,3)dioxol-5-yl-4-pyridin-2-yl-1H-imidazol-2-yl)benzamide] results in decreased expression of ZSCAN30 mRNA (PMID 27188386)
- [NOG protein co-treated with Valproic Acid co-treated with dorsomorphin co-treated with 4-(5-benzo(1,3)dioxol-5-yl-4-pyridin-2-yl-1H-imidazol-2-yl)benzamide] results in decreased expression of ZSCAN31 mRNA (PMID 27188386)
- [NOG protein co-treated with Valproic Acid co-treated with dorsomorphin co-treated with 4-(5-benzo(1,3)dioxol-5-yl-4-pyridin-2-yl-1H-imidazol-2-yl)benzamide] results in decreased expression of ZSCAN9 mRNA (PMID 27188386)
- [NOG protein co-treated with Valproic Acid co-treated with dorsomorphin co-treated with 4-(5-benzo(1,3)dioxol-5-yl-4-pyridin-2-yl-1H-imidazol-2-yl)benzamide] results in decreased expression of ZXDC mRNA (PMID 27188386)
- [NOG protein co-treated with Valproic Acid co-treated with dorsomorphin co-treated with 4-(5-benzo(1,3)dioxol-5-yl-4-pyridin-2-yl-1H-imidazol-2-yl)benzamide] results in increased expression of NOP16 mRNA (PMID 27188386)
